Organism: Caenorhabditis elegans

Components:
- ZK1307.8 (UniProt G5EC87)
- aagr-3 (UniProt Q20239)

EC: 3.2.1.207
Rhea reactions: RHEA:55996, RHEA:56000
Evidence: biological system reconstruction evidence based on homology evidence used in manual assertion (ECO:0005610)

Complex: Glucosidase II complex
Complex Portal accession: CPX-26750

Glycoside hydrolase which catalyzes trimming of the terminal glucose residues of N‐glycan in glycoprotein processing in the endoplasmic reticulum. Glc3Man9GlcNAc2 is attached to nascent glycoproteins and presents various carbohydrate epitopes to lectins operating as molecular chaperones, cargo receptors, and degradation mediators. The D1 branch of the initial glycoform is capped by a triglucosyl moiety, Glc-alpha1,2-Glc-alpha1,3-Glc. Glucosidase I (Q19426) removes the outermost alpha1,2-linked glucose from the D1 branch and then glucosidase II trims the second and third alpha1,3-linked glucose residues by catalyzing hydrolyses at the Glc-alpha1,3-Glc and Glc-alpha1,3-Man glycosidic linkages. This triggers disengagement of glycoproteins from chaperone complexes for anterograde transport to the Golgi apparatus if they are successfully folded.

Gene Ontology: endoplasmic reticulum lumen (GO:0005788); Glc2Man9GlcNAc2 oligosaccharide glucosidase activity (GO:0106407); glucosidase II complex (GO:0017177); N-glycan processing (GO:0006491)